Dehypoxanthine futalosine
KEGG compound C17010

[Properties]
  Formula: C14H16O7
  Exact mass: 296.0896
  Mol weight: 296.27

[Reactions]
  Futalosine + H2O <=> Dehypoxanthine futalosine + Hypoxanthine (R08587, EC 3.2.2.26)
  Dehypoxanthine futalosine + S-Adenosyl-L-methionine <=> Cyclic dehypoxanthine futalosine + 5'-Deoxyadenosine + L-Methionine (R08588, EC 1.21.98.1)
  6-Amino-6-deoxyfutalosine + H2O <=> Dehypoxanthine futalosine + Adenine (R10668, EC 3.2.2.30)

[Pathways]
  Ubiquinone and other terpenoid-quinone biosynthesis (map00130)
  Metabolic pathways (map01100)
  Biosynthesis of secondary metabolites (map01110)
  Biosynthesis of cofactors (map01240)

[Modules]
  Menaquinone biosynthesis, futalosine pathway (M00930)
  Menaquinone biosynthesis, modified futalosine pathway (M00931)

[Cross-references]
  PubChem: 96023493
  ChEBI: 51312
  J-GLOBAL: J2.695.784B
